MNXR110690: N-cyclopropylmelamine deaminase

Reaction: H(+) + cyromazine + H2O = n-cyclopropylammeline + NH4(+)
Mass and charge balanced.
Compounds:
- H(+) (MNXM1; mnx:PROTON), H, charge 1, SMILES [H+]
- cyromazine (MNXM8478; chebi:30260), C6H10N6, charge 0, SMILES NC1=NC(N)=NC(NC2CC2)=N1
- H2O (WATER; mnx:WATER), H2O, charge 0, SMILES [H]O[H]
- n-cyclopropylammeline (MNXM5841; chebi:34869), C6H9N5O, charge 0, SMILES NC1=NC(O)=NC(NC2CC2)=N1
- NH4(+) (MNXM729302; chebi:28938), H4N, charge 1, SMILES [H][N+]([H])([H])[H]
EC numbers: 3.5.4.-

The same reaction in each source database:
- KEGG R06970: Cyromazine + H2O <=> N-Cyclopropylammeline + Ammonia
- MetaCyc RXN-8018 (N-cyclopropylmelamine deaminase): H+ + N-cyclopropylmelamine + H2O => N-cyclopropylammeline + ammonium
- ModelSEED rxn04779 (R06970; N-cyclopropylmelamine deaminase): H2O + Cyromazine = NH3 + N-Cyclopropylammeline
- ModelSEED rxn46906 (N-cyclopropylmelamine deaminase): H2O + Cyromazine = N-Cyclopropylammeline + NH4+
